4-chloro-1,2-diaminobenzene
Homo sapiens, Comparative Toxicogenomics Database, MeSH C015060

Interactions in context:
- F10 gene SNP affects the susceptibility to 4-chloro-1,2-diaminobenzene (PMID 25622337)
- OLFML2A gene SNP affects the susceptibility to 4-chloro-1,2-diaminobenzene (PMID 25622337)
- PCDH19 gene SNP affects the susceptibility to 4-chloro-1,2-diaminobenzene (PMID 25622337)
- TLK1 gene SNP affects the susceptibility to 4-chloro-1,2-diaminobenzene (PMID 25622337)
